IFNR - Type II (Type II IFN Receptor)
Signalling relations curated in SPIKE. Organism: Homo sapiens.

Complex with members: IFNGR1, IFNGR2
Upstream: IFNG activates (+) IFNR - Type II by physical interaction, acting on IFNGR1 [Decker 2005, PMID 16110316]
Downstream: IFNR - Type II activates (+) JAK1 by physical interaction [Decker 2005, PMID 16110316]
Downstream: IFNR - Type II activates (+) JAK2 by physical interaction [Decker 2005, PMID 16110316]